RHEA:28138: streptothricin hydrolase

Enzyme classification: EC 3.5.2.19, streptothricin hydrolase
Equation: streptothricin F + H2O = streptothricin F acid
Participants:
- streptothricin F [streptothricin F(3+)]: CHEBI:60822; formula C19H37N8O8, charge 3; SMILES NC(=O)O[C@@H]1[C@@H](O)[C@@H](NC(=O)C[C@@H]([NH3+])CCC[NH3+])[C@H](/[NH+]=C2\N[C@@H]3[C@H](O)CNC(=O)[C@H]3N2)O[C@@H]1CO
- H2O [water]: CHEBI:15377; formula H2O, charge 0; SMILES O
- streptothricin F acid [streptothricin F acid (pH 7.3)]: CHEBI:60838; formula C19H39N8O9, charge 3; SMILES NC(=O)O[C@@H]1[C@@H](O)[C@@H](NC(=O)C[C@@H]([NH3+])CCC[NH3+])[C@H](/[NH+]=C2\N[C@H]([C@H](O)C[NH3+])[C@@H](C(=O)[O-])N2)O[C@@H]1CO
Reaction SMILES (left to right): [H][C@]12N/C(=[NH+]/[C@@H]3O[C@H](CO)[C@H](OC(N)=O)[C@@H](O)[C@H]3NC(=O)C[C@@H]([NH3+])CCC[NH3+])N[C@]1([H])[C@H](O)CNC2=O.[H]O[H]>>[H][C@]1(C(=O)[O-])N/C(=[NH+]/[C@@H]2O[C@H](CO)[C@H](OC(N)=O)[C@@H](O)[C@H]2NC(=O)C[C@@H]([NH3+])CCC[NH3+])N[C@]1([H])[C@H](O)C[NH3+]
Status: approved, chemically balanced.
Cross-references: KEGG R09657; MetaCyc RXN-11751

Enzymes curated in Swiss-Prot (2 proteins, 1 organisms):
- Streptomyces noursei (Streptomyces albulus): sttH, Streptothricin hydrolase (C5NU54; experimental; PMID:19897889); sttH, Streptothricin hydrolase (Q1MW86; experimental; PMID:16641084, PMID:19897889)

Literature: PMID:19897889, PMID:16641084
